squalene:FAD oxidoreductase (hydroxylating)
KEGG reaction R11401

Equation:
Squalene + FAD + H2O <=> Hydroxysqualene + FADH2

Compounds:
H2O (C00001, H2O)
FAD (C00016, C27H33N9O15P2)
Squalene (C00751, C30H50)
FADH2 (C01352, C27H35N9O15P2)
Hydroxysqualene (C21116, C30H50O)

Substrate-product pairs:
Squalene / Hydroxysqualene (RC01712)

Enzymes:
hydroxysqualene dehydroxylase (EC 1.17.8.1)

Cross-references:
RHEA: 49091
